Cyanoamino acid metabolism (pathway)

ModelSEED model template for Gram-positive bacteria, version 7. Each reaction is followed by the functional roles that bring it into a model.

NADPH + O2 + L-Tyrosine => H2O + NADP + N-Hydroxy-L-tyrosine (rxn00523; conditional)
NADPH + O2 + H+ + N-Hydroxy-L-tyrosine => H2O + NADP + N,N-Dihydroxy-L-tyrosine (rxn03082; conditional)
H+ + N,N-Dihydroxy-L-tyrosine => H2O + CO2 + (Z)-4-Hydroxyphenylacetaldehyde-oxime (rxn04971; conditional)
NADPH + O2 + H+ + (Z)-4-Hydroxyphenylacetaldehyde-oxime => 2 H2O + NADP + (S)-4-Hydroxymandelonitrile (rxn03993; conditional)
(S)-4-Hydroxymandelonitrile <=> HCN + p-Hydroxybenzaldehyde (rxn01935; conditional)
Formamide <=> H2O + HCN (rxn01023; conditional)
L-Asparagine <=> H2O + L-3-Cyanoalanine (rxn00937; conditional)
2 H2O + L-3-Cyanoalanine <=> NH3 + L-Aspartate (rxn00343; conditional)
H2O + (R)-Prunasin <=> D-Glucose + Mandelonitrile (rxn01860; conditional)
Mandelonitrile <=> HCN + Benzaldehyde (rxn01296; conditional)
NH3 + Acetaldehyde + HCN <=> H2O + H+ + alpha-Aminopropiononitrile (rxn01024; gapfilling)
2 H2O + H+ + alpha-Aminopropiononitrile <=> NH3 + L-Alanine (rxn09519; gapfilling)
2 H2O + H+ + alpha-Aminopropiononitrile <=> NH3 + Alanine (rxn02525; conditional)
UDP + Linamarin <=> UDP-glucose + Acetone cyanhydrin (rxn02589; conditional)
Acetone cyanhydrin <=> HCN + Acetone (rxn01131; conditional)
NH3 + HCN + 4-Oxobutanoate <=> H2O + H+ + 4-Amino-4-cyanobutanoic acid (rxn01206; gapfilling)
2 H2O + H+ + 4-Amino-4-cyanobutanoic acid <=> NH3 + L-Glutamate (rxn01377; conditional)
L-Glutamate + L-3-Cyanoalanine <=> H2O + gamma-Glutamyl-beta-cyanoalanine (rxn02791; conditional)
  requires: Gamma-glutamyltranspeptidase (EC 2.3.2.2)
(Z)-Phenylacetaldehyde oxime <=> H2O + Benzyl cyanide (rxn07454; conditional)
D-Glucose + (R)-Prunasin <=> H2O + (R)-Amygdalin (rxn02139; conditional)
L-Cysteine + HCN <=> H+ + H2S + L-3-Cyanoalanine (rxn02516; conditional)
H+ + L-3-Cyanoalanine => CO2 + 3-Aminopropiononitrile (rxn04465; conditional)
L-Glutamate + 3-Aminopropiononitrile <=> H2O + gamma-Glutamyl-3-aminopropiononitrile (rxn14123; conditional)
UDP-glucose + (S)-4-Hydroxymandelonitrile <=> UDP + Dhurrin (rxn02991; conditional)